Text mining of the figure suggests these Homo sapiens genes: ULK1, ATG4B, ATG3, ATG7, ATG12, ATG10, ATG5

Caption: Autophagy pathway. Autophagy is a regulated process that responds to regulation by nutrient signals. Autophagy responds to negative regulation by growth factor stimuli that activate the phosphatidylinositol-3-kinase (PI3K/AKT) pathway, which up-regulates the mTOR pathway and down-regulates the Beclin1 complex. Autophagy responds to up-regulation by depletion of cellular energy charge through the activation of the adenosine monophosphate (AMP)-activated protein kinase (AMPK). In response to elevated AMP levels, AMPK can inhibit mTORC1 and directly phosphorylate ULK1, leading to activation of autophagy. The antibiotic rapamycin induces autophagy by inactivating mTORC1. The initiation of autophagosome formation is also regulated by the autophagy protein Beclin 1 (Atg6). Beclin 1 associates with a macromolecular complex that includes hVps34, a class III phosphatidylinositol-3 kinase. Autophagosome elongation requires two ubiquitin-like conjugation systems, the ATG5-12 conjugation system, and the ATG8 (LC3) conjugation system, which are regulated by various ATG proteins. Autophagy protein LC3-II remains associated with the maturing autophagosome. The basic sequence of steps of autophagy include: (1) initiation and autophagosomal nucleation (formation of the phagophore); (2) elongation of the nascent autophagosomal membrane, to capture a cargo such as mitochondria; (3) maturation of the double-membraned autophagosomal structure with cargo assimilation; and (4) autophagosome-lysosome fusion, which is concluded by degradation of the autolysosomal contents.
Paper: Autophagy: Friend or Foe in Lung Disease?. Kenji Mizumura, et al. Ann Am Thorac Soc. 2016 Mar;13(Suppl 1):S40-S47. PMC5466160, F1
Pathway figure: Autophagy pathway
